# Auroneurodental syndrome
KEGG disease H02813
Category: Congenital malformation

Auroneurodental syndrome (ANDS) is a novel genetic disorder characterized by progressive high-frequency sensorineural hearing loss, craniofacial dysmorphisms, developmental delay and mild proximal and axial muscle weakness. It has been reported mutations in NAA80 cause this syndrome. NAA80 is the N-terminal acetyltransferase expressed in the animal kingdom. NAA80 was recently found to specifically N-terminally acetylate actin.

[Genes]
* NAA80 (N-alpha-acetyltransferase 80, NatH catalytic subunit)

[Classification]
* Human diseases in ICD-11 classification > 20 Developmental anomalies > Multiple developmental anomalies or syndromes > LD2H  Syndromic genetic deafness

[Cross-references]
* ICD-11: LD2H.Y
* OMIM: 620830

[References]
* Muffels IJJ et al. NAA80 bi-allelic missense variants result in high-frequency hearing loss, muscle weakness and developmental delay. Brain Commun 3:fcab256 (2021) doi:10.1093/braincomms/fcab256
* Myklebust LM et al. Optimized bisubstrate inhibitors for the actin N-terminal acetyltransferase NAA80. Front Chem 11:1202501 (2023) doi:10.3389/fchem.2023.1202501
